MNXR171045: reaction in the MetaNetX namespace

Reaction: ADP-beta-D-ribose + acetate = 1''-O-acetyl-ADP-alpha-D-ribose + H(+) + H2O
Mass and charge balanced.
Compounds:
- ADP-beta-D-ribose (MNXM1104545; chebi:191409), C15H23N5O14P2, charge 0, SMILES NC1=C2N=CN([C@@H]3O[C@H](COP(=O)(O)OP(=O)(O)OC[C@H]4O[C@@H](O)[C@H](O)[C@@H]4O)[C@@H](O)[C@H]3O)C2=NC=N1
- acetate (MNXM26; chebi:30089), C2H3O2, charge -1, SMILES CC(=O)[O-]
- 1''-O-acetyl-ADP-alpha-D-ribose (MNXM114636; chebi:142511), C17H23N5O15P2, charge -2, SMILES CC(=O)O[C@H]1O[C@H](COP(=O)([O-])OP(=O)([O-])OC[C@H]2O[C@@H](N3C=NC4=C(N)N=CN=C43)[C@H](O)[C@@H]2O)[C@@H](O)[C@H]1O
- H(+) (MNXM1; mnx:PROTON), H, charge 1, SMILES [H+]
- H2O (WATER; mnx:WATER), H2O, charge 0, SMILES [H]O[H]

The same reaction in each source database:
- Rhea 58112: 1''-O-acetyl-ADP-alpha-D-ribose + H2O = ADP-D-ribose + acetate + H(+)
